Organism: Halobacterium salinarum (strain ATCC 700922 / JCM 11081 / NRC-1) (Halobacterium halobium)

Sub-pathway: dUMP from dCTP
Step 1 of 1: dCTP deaminase, dUMP-forming, gene dcd (VNG_0245G), UniProt Q9HSG3, EC 3.5.4.30
  dCTP + 2 H2O = dUMP + NH4(+) + diphosphate [RHEA:19205]
  Evidence for the pathway: by sequence model

Sub-pathway: dUMP from dCTP (dUTP route)
Step 2 of 2: Probable deoxyuridine 5'-triphosphate nucleotidohydrolase, gene dut (VNG_2570G), UniProt Q9HMF3, EC 3.6.1.23
  dUTP + H2O = dUMP + diphosphate + H(+) [RHEA:10248]
  Evidence for the pathway: by sequence model

Pathway: dUMP biosynthesis (pyrimidine metabolism) in Halobacterium salinarum (strain ATCC 700922 / JCM 11081 / NRC-1) (Halobacterium halobium).
